Rbm28: innate immunity interactions
Curated in InnateDB. Organism: Mus musculus.

- Eed interacts with Rbm28 (physical association). coimmunoprecipitation, stem cell, embryo, PMID 24457600; affinity chromatography technology, PMID 24457600